Relations of Homo sapiens EPO in Comparative Toxicogenomics Database, through Pathway Commons
Gene-to-gene relations here were derived automatically, often by joining two papers through a shared chemical. They need not mean that one gene acts on the other.

EPO catalyses a step that precedes the step catalysed by GSTA1 [PMID 8886613, 9084911, 15946636, 22013135]; GSTA2 [PMID 9084911, 9877184, 15946636, 22013135]; GSTA4 [PMID 14727915, 22013135]; GSTM1 [PMID 6095330, 7826396, 8886613, 9084911, 9545290, 10973735 and 1 more]; GSTM2 [PMID 8924604, 10858281, 22013135]; GSTM3 [PMID 9545290, 22013135]; GSTP1 [PMID 7826396, 8886613, 9877184, 22013135]; GSTT1 [PMID 14727918, 22013135]; GSTZ1 [PMID 1846734, 22013135]; IL1B [PMID 12200812, 17605605, 21954917, 23384249]; MPO [PMID 22013135].
EPO changes the state of ABCC1 [PMID 15579473, 22013135]; AGT [PMID 22013135, 26111765]; AKR1B1 [PMID 11306073, 22013135]; AKT1 [PMID 1374684, 1381348, 2466336, 2833705, 7543144, 7624799 and 115 more]; ALB [PMID 22013135, 23791970]; ALDH3B1 [PMID 20699116, 22013135]; AS3MT [PMID 22013135, 22955273, 25349987]; ATF4 [PMID 22013135, 24515801]; ATP5PF [PMID 12200812, 15949477]; BCL2 [PMID 12200812, 17136320]; BID [PMID 12200812, 16219905, 19464277, 22013135, 23660334]; CASP3 [PMID 12140745, 12200812, 18594523, 19464277, 22013135, 23660334 and 2 more]; CASP7 [PMID 22013135, 24515801]; CASP8 [PMID 22013135, 24515801]; CCL2 [PMID 10919993, 22013135]; CCL5 [PMID 10919993, 22013135]; CXCL8 [PMID 10919993, 20457211, 22013135]; CYP3A4 [PMID 18206979, 22013135]; EDN1 [PMID 24557580]; EIF2S1 [PMID 23690448]; EPOR [PMID 1375226, 22509308]; GAPDH [PMID 21827172, 22013135]; GSTA1 [PMID 12147362, 22013135]; GSTA3 [PMID 15454730, 15595823, 22013135]; GSTM1 [PMID 22013135, 22085405].
EPO changes the state of GSTZ1 [PMID 9396740, 11327815, 12852784, 15173170, 22013135]; HRAS [PMID 1371879, 1377053, 1569084, 1721591, 1898771, 7637786 and 97 more]; IFNG [PMID 17079650, 18214930, 22013135]; IL10 [PMID 18214930, 22013135]; IL13 [PMID 17079650, 18214930, 22013135]; IL2 [PMID 12200812, 22429591]; IL4 [PMID 18214930, 22013135]; IL6 [PMID 17079650, 22013135]; JAK1; MAPK1; MAPK3; MMP2 [PMID 11929863, 12200812, 15147517, 17561096, 22013135]; MMP9 [PMID 15147517, 17015178, 22013135]; NFKB1 [PMID 17640567, 22013135]; PARP1 [PMID 12200812, 14660655, 16112521, 22013135, 24036456, 24100277 and 2 more]; PRNP [PMID 12200812, 19697239]; PTK2 [PMID 12140745, 12200812, 14660655, 16124896, 17640567, 17888894 and 9 more]; RELA [PMID 17640567, 22013135]; SIRT1 [PMID 22013135]; SOD1 [PMID 22013135, 31162603]; TNF [PMID 17079650, 22013135]; TP53 [PMID 12200812, 12807757, 17136320, 22013135, 22886373, 30658077].
EPO controls consumption of chelidonine [PMID 22013135]; ethanol [PMID 12200812, 22013135].
EPO controls expression of ACTA1 [PMID 20189893]; ATF4 [PMID 23690448]; BAX [PMID 18711747]; CASP3 [PMID 18711747]; CSF2RB [PMID 30837834]; EPOR [PMID 18711747, 20189893, 30837834]; GATA1 [PMID 21915944]; GFAP [PMID 18711747]; GYPA; JAK2 [PMID 18711747]; PCNA [PMID 23384249]; RUNX2 [PMID 30894315]; SP7 [PMID 30894315]; TFRC [PMID 21915944]; VEGFA [PMID 22013135, 29069929].
EPO controls production of glutathione [PMID 22013135]; malonaldehyde [PMID 22013135]; nitrites [PMID 23384249]; reactive oxygen species [PMID 12200812]; sapropterin [PMID 25041251].
EPO has its expression controlled by CAT [PMID 7980410]; CYP2D6 [PMID 21566342]; CYP3A4 [PMID 21566342]; EPAS1 [PMID 7836384, 8387214, 8663540, 8917528, 9000051, 9027736 and 4 more]; GH1 [PMID 15161484]; HIF1A [PMID 7836384, 8387214, 8408001, 8663540, 8917528, 9027736 and 4 more]; HIPK2 [PMID 19128456].
EPO has its state changed by ABCG2 [PMID 10866824, 37660740]; C5 [PMID 18776917]; ESR1 [PMID 10866824, 31689473]; GCLC [PMID 10866824]; IL5 [PMID 18776917]; MT1A [PMID 10866824, 22995156]; MT2A [PMID 10866824, 20303360, 21328412]; SLC11A2 [PMID 10866824, 12388109, 22562489, 28904291]; SLC39A14 [PMID 10866824, 28904291]; SLC39A8 [PMID 10866824, 22345571, 26102734, 34822840]; SLC47A1 [PMID 10866824, 27871888]; SLC47A2 [PMID 10866824, 27871888]; TNF [PMID 10866824, 22345571]; TRPM7 [PMID 10866824, 32080757]; TRPV5 [PMID 10866824, 23968883]; TRPV6 [PMID 10866824, 21146870, 23968883].
EPO is affected by 2-naphthylamine [PMID 18247414]; 2-palmitoylglycerol [PMID 37199045]; 4-hydroxy-TEMPO [PMID 36513130]; 5-aza-2'-deoxycytidine [PMID 19194470]; 5-chloro-7-iodoquinolin-8-ol [PMID 16973622, 19502547]; 7,12-dimethyltetraphene [PMID 19502547]; Dihydrotanshinone I [PMID 26282490]; EC 3.4.15.1 (peptidyl-dipeptidase A) inhibitor [PMID 2474097]; FREE Fe [PMID 24806658]; Iron [PMID 24806658]; LY294002 [PMID 21915944, 23384249]; Lactic Acid [PMID 30851411]; Manganese [PMID 16937399]; Nicotine [PMID 18247414]; Nonidet P-40 [PMID 26552463]; Resveratrol [PMID 18776917]; aflatoxin B1 [PMID 21641981, 22100608]; all-trans-retinol [PMID 9927288, 16960172]; amphotericin B [PMID 697352, 2299214, 16189267]; apigenin [PMID 37348668]; aristolochic acid A [PMID 33212167]; aristolochic acids [PMID 26136230]; baicalein [PMID 37348668]; benzo[a]pyrene [PMID 18247414, 22316170, 27901495, 35487446]; birabresib [PMID 35486664].
EPO is affected by bisphenol A [PMID 15147973, 23557687, 30903817]; cadmium atom [PMID 10866824, 20447699]; cadmium dichloride [PMID 11090055]; calycosin [PMID 21309574, 37348668]; calycosin-7-O-beta-D-glucoside [PMID 21309574, 37348668]; carbamazepine [PMID 24752500]; chrysin [PMID 37348668]; cisplatin [PMID 11090055]; cobalt atom [PMID 10699462, 15147973, 16699298, 17967803, 23877121]; cobalt dichloride [PMID 10756076, 11090055, 12819242, 15743794, 16772336, 16827160 and 11 more]; copper(II) sulfate [PMID 19549813]; cortisol [PMID 10694834]; curcumin [PMID 16880289]; cyclosporin A [PMID 20106945, 25562108]; cytochalasin B [PMID 18776917]; dehydroepiandrosterone [PMID 15161484]; desferrioxamine B [PMID 10559391, 10699462, 10756076, 21558026]; dexamethasone [PMID 18776917]; diclofenac [PMID 24752500]; dioxygen [PMID 10756076, 10866824, 11090055, 11286986, 16189267, 18331222 and 12 more]; enalapril [PMID 2474097, 9434678]; fenoterol [PMID 9209250]; formononetin [PMID 21309574, 37348668]; hydrogen peroxide [PMID 7980410, 9927288]; hydroxyurea [PMID 19724057].
EPO is affected by indoxyl sulfate [PMID 21863063]; iron(III) citrate [PMID 29959986]; ketoconazole [PMID 21566342]; lificiguat [PMID 11286986]; lysophosphatidic acid [PMID 21915944]; mercury dichloride [PMID 11090055]; monosodium L-glutamate [PMID 30837834]; nitroprusside [PMID 11286986]; ochratoxin A [PMID 30876885]; ozone [PMID 27206323]; peginterferon alfa-2b [PMID 15232364]; quercetin [PMID 19729006, 21632981, 21915944]; ribavirin [PMID 12713065, 15232364, 20009130]; sodium arsenate [PMID 36513130]; sodium stibogluconate [PMID 9531339]; testosterone [PMID 15161484]; urethane [PMID 28818685]; zidovudine [PMID 1549625, 1889487, 3422548]; zinc dichloride [PMID 11090055].
EPO is in a complex with ARNT; HIF1A.